a The Spearman correlation coefficient revealed the association between the changes of fermentation parameters and the expression of these eight growth-related genes (SCC > 0.85 and p < 0.01)
Ruminal microbiome-host crosstalk stimulates the development of the ruminal epithelium in a lamb model. Limei Lin, et al. Microbiome. 2019;7:83. PMC6547527, Fig. 8

a The Spearman correlation coefficient revealed the association between the changes of fermentation parameters and the expression of these eight growth-related genes (SCC > 0.85 and p < 0.01). The lines’ colour represents two kinds of correlation: blue, negative correction and red, positive correction. b The co-regulation network of these eight genes is related to rumen epithelium growth. The arrow represents the activation of the signalling pathway, and the horizontal line represents the inhibition of the signalling pathway. The signalling pathways and functions involved in the network were predicted by the KEGG pathway analysis. The different colour lines represent different functions that these pathways regulated. Abbreviations: A, B cell receptor signalling pathway; B, Jak-STAT signalling pathway; C, mTOR signalling pathway; D, cGMP-PKG signalling pathway; E, ErbB signalling pathway; F, Ras signalling pathway; G, VEGF signalling pathway; H, thyroid hormone signalling pathway; I, neurotrophin signalling pathway; J, insulin signalling pathway; K, cAMP signalling pathway; L, PI3K-Akt signalling pathway; M, Rap1 signalling pathway; N, prolactin signalling pathway; O, phospholipase D signalling pathway; P, oestrogen signalling pathway; Q, chemokine signalling pathway; R, oxytocin signalling pathway; S, HIF-1 signalling pathway; T, FoxO signalling pathway; U, T cell receptor signalling pathway; V, TNF signalling pathway; W, TGF-beta signalling pathway; X, MAPK signalling pathway; Y, sphingolipid signalling pathway; Z, NF-kappa B signalling pathway; AA, RIG-I-like receptor signalling pathway; AB, hippo signalling pathway

Automatic matches of the figure's words to Homo sapiens gene names (unchecked): SNAI2, MAPK1, PIK3CB, SAV1, BAD, ITGA6, TNFSF10, DLG1
